# C1y-C1y:O1a+*-*+O2x:C1y+C2x-C1y+C2x; O1a-O2x:*-C1y:C1y-C1y
KEGG reaction class RC01728 (atom-type changes at the reaction centre, the different atoms and the matched atoms)

## Substrate-product pairs
1,2-Dihydronaphthalene-1,2-diol / (1R,2S)-Naphthalene 1,2-oxide
1,2-Dihydronaphthalene-1,2-diol / (1S,2R)-Naphthalene 1,2-oxide
Bromobenzene-3,4-oxide / Bromobenzene-3,4-dihydrodiol
Benzo[a]pyrene-7,8-oxide / Benzo[a]pyrene-7,8-dihydrodiol

## Reactions
(1R,2S)-Naphthalene 1,2-oxide + H2O <=> 1,2-Dihydronaphthalene-1,2-diol (R07013)
(1S,2R)-Naphthalene 1,2-oxide + H2O <=> 1,2-Dihydronaphthalene-1,2-diol (R07014)
Bromobenzene-3,4-oxide + H2O <=> Bromobenzene-3,4-dihydrodiol (R07071)
Benzo[a]pyrene-7,8-oxide + H2O <=> Benzo[a]pyrene-7,8-dihydrodiol (R07082)

## Pathways
Metabolism of xenobiotics by cytochrome P450 (rn00980)

## Orthologs
microsomal epoxide hydrolase [EC:3.3.2.9] (K01253)
